Type: small molecule
Organism: Homo sapiens

Curated causal relations that act on it:
1. TYMS (Thymidylate synthase) up-regulates the quantity of [this small molecule] by chemical modification.
  Evidence (PMID 21876188; Homo sapiens): In this pathway, 5,10-methyleneTHF, a one-carbon donor, is generated from serine by SHMT and used for the conversion of dUMP to dTMP in a reaction catalyzed by TYMS. The TYMS-catalyzed reaction generates dihydrofolate, which is converted to THF in an NADPH-dependent manner by DHFR.
2. (6R)-5,10-methylenetetrahydrofolate(2-) (small molecule) up-regulates the quantity of [this small molecule] as its precursor.
  Evidence (PMID 21876188; Homo sapiens): In this pathway, 5,10-methyleneTHF, a one-carbon donor, is generated from serine by SHMT and used for the conversion of dUMP to dTMP in a reaction catalyzed by TYMS. The TYMS-catalyzed reaction generates dihydrofolate, which is converted to THF in an NADPH-dependent manner by DHFR.
3. folic acid (small molecule) up-regulates the quantity of [this small molecule] as its precursor.
  Evidence (PMID 19706381; Homo sapiens, hepatocyte): However, since the synthesis of folic acid (FA, pteroylglutamic acid) as a provitamin in 1945, DHFR has taken on another role: reduction of FA to 7,8-DHF (Fig. 1)
4. SLC46A1 (Proton-coupled folate transporter) up-regulates the quantity of [this small molecule] by relocalization.
  Evidence (PMID 17129779; Homo sapiens, hepatocyte): However, the current study establishes that a major function of this gene product is proton-coupled folate transport required for folate homeostasis in man, and we have thus amended the name to PCFT/HCP1.
5. DHFR (Dihydrofolate reductase) down-regulates the quantity of [this small molecule] by chemical modification.
  Evidence (PMID 21876184; Homo sapiens): Human dihydrofolate reductase (DHFR) was previously thought to be the only enzyme capable of the reduction of dihydrofolate to tetrahydrofolate; an essential reaction necessary to ensure a continuous supply of biologically active folate.
6. DHFR2 (Dihydrofolate reductase 2, mitochondrial) down-regulates the quantity of [this small molecule] by chemical modification.
  Evidence (PMID 21876184; Homo sapiens): Human dihydrofolate reductase (DHFR) was previously thought to be the only enzyme capable of the reduction of dihydrofolate to tetrahydrofolate; an essential reaction necessary to ensure a continuous supply of biologically active folate.  We demonstrate that the DHFRP4, or dihydrofolate reductase-like 1 (DHFRL1), gene is expressed and shares some commonalities with DHFR.

Regulated entity: dihydrofolate(2-)
Identifier: CHEBI:57451